Amino Acids, Peptides, and Proteins
organism not stated, Comparative Toxicogenomics Database, MeSH D000602

Amino Acids, Peptides, and Proteins results in decreased activity of protein:
- NOS3 (PMID 23702325)

Interactions in context:
- Amino Acids, Peptides, and Proteins binds to and results in decreased activity of TACR1 protein (PMID 21233199)
- [[GR 159897 binds to and results in decreased activity of TACR2 protein] co-treated with [Amino Acids, Peptides, and Proteins binds to and results in decreased activity of TACR1 protein]] results in decreased susceptibility to Paclitaxel (PMID 21233199)

Effects on cell and tissue processes:
- Amino Acids, Peptides, and Proteins affects negative regulation of cellular response to oxidative stress, in Heart (PMID 23664956)
- Amino Acids, Peptides, and Proteins affects negative regulation of nitric-oxide synthase activity (PMID 9756530)
